Reaction: H2O + Ala-Ala-2-naphthylamide <-> 2-Naphthylamine + Ala-Ala (SABIO-RK)

Homo sapiens: dipeptidyl-peptidase IV (EC 3.4.14.5), DPP4 (P27487). Source: Isolation and characterization of dipeptidyl peptidase IV from human placenta (PMID 6751824).
  - Ala-Ala-2-naphthylamide + H2O => Ala-Ala + 2-Naphthylamine; tissue placenta; pH 8, 37 °C; Km(Ala-Ala-2-naphthylamide) 0.001 M, kcat/Km(Ala-Ala-2-naphthylamide) 5.6e+04 M^-1 s^-1, Vmax 0.0004667 katal g^-1